Reaction: H(+) + (1S,4S)-2,5-dichloro-2,5-cyclohexadiene-1,4-diol + chloride = (1S,4R)-2,4,5-trichloro-2,5-cyclohexadiene-1-diol + H2O
Mass and charge balanced.
Compounds:
- H(+) (MNXM1; mnx:PROTON), H, charge 1, SMILES [H+]
- (1S,4S)-2,5-dichloro-2,5-cyclohexadiene-1,4-diol (MNXM4960; metacycM:25-DDOL), C6H6Cl2O2, charge 0, SMILES O[C@H]1C=C(Cl)[C@@H](O)C=C1Cl
- chloride (MNXM735978; chebi:17996), Cl, charge -1, SMILES [Cl-]
- (1S,4R)-2,4,5-trichloro-2,5-cyclohexadiene-1-diol (MNXM3439; metacycM:245-DNOL), C6H5Cl3O, charge 0, SMILES O[C@H]1C=C(Cl)[C@H](Cl)C=C1Cl
- H2O (WATER; mnx:WATER), H2O, charge 0, SMILES [H]O[H]

The same reaction in each source database:
- KEGG: 2,4,5-Trichloro-2,5-cyclohexadiene-1-ol + H2O <=> 2,5-Dichloro-2,5-cyclohexadiene-1,4-diol + Hydrochloric acid
- MetaCyc: (1S,4R)-2,4,5-trichloro-2,5-cyclohexadiene-1-diol + H2O => (1S,4S)-2,5-dichloro-2,5-cyclohexadiene-1,4-diol + chloride + H+
- Rhea: 2,4,5-trichlorocyclohexa-2,5-dien-1-ol + H2O = 2,5-dichlorocyclohexa-2,5-dien-1,4-diol + chloride + H(+)
- ModelSEED: H2O + 2,4,5-Trichloro-2,5-cyclohexadiene-1-ol = H+ + Cl- + 2,5-Dichloro-2,5-cyclohexadiene-1,4-diol

Names: R05370; LINB2-RXN.p; haloalkane dehalogenase
EC numbers: 3.8.1.5 (haloalkane dehalogenase)
Source identifiers: KEGG R05370, MetaCyc LINB2-RXN, Rhea 56624, ModelSEED rxn03671, ModelSEED rxn20041
MetaNetX MNXR109521
